arabinogalactan endo-1,4-beta-galactosidase (EC 3.2.1.89): catalytic mechanism

Asperfillus aculeatus beta-1,4-Galactanase (AAGAL) is an enzyme involved in pectin degradation. It belongs to the glycoside hydrolase family 53 (GH-53) in clan GH-A. It catalyses the endohydrolysis of beta-1,4-linked galactan and type I arabinogalactan to galactose and galactose oligomers. Galactan and arabinogalactan are components of pectin which attaches to the C4 position of rhamnose. They forms the side-chains of the 'hairy' region of pectin. Degradation and modification of the galatan and arabinogalactan side chain has many industrial applications, so AAGAL has potential industrial uses.
Reference protein: Arabinogalactan endo-beta-1,4-galactanase, gal1 (P48842) of Aspergillus aculeatus
Reaction: water (CHEBI:15377) + beta-(1->6)-galactotriose (CHEBI:61765) => beta-D-galactose (CHEBI:27667) + beta-(1->6)-galactobiose (CHEBI:61770)

Mechanism proposal 1 (rating 3 of 3): Glu136 protonates the glycosidic oxygen while Glu246 acts as a nucleophilic to attack the anomeric carbon to form a covalent enzyme-substrate intermediate. The deprotonated Glu136 then activates a water molecule to hydrolyse the covalent enzyme-substrate intermediate. Arg45 hydrogen bonds with Glu246 to ensure that it is deprotonated even at relatively low pH value to allow it to act as a catalytic nucleophile.
Step 1. Glu246 performs a nucleophilic attack on the glycosidic linkage while Glu136 protonates the leaving group. This leads to an enzyme-substrate intermediate being formed.
Step 2. Glu136 activates a water for nucleophilic attack, which leads to the intermediate being hydrolysed and the active site being regenerated.
Chemical components: intermediate terminated, overall product formed, bimolecular nucleophilic substitution, hydrolysis, native state of enzyme regenerated, overall reactant used, intermediate formation, proton transfer
References: Aspergillus aculeatusβ-1,4-Galactanase: Substrate Recognition and Relations to Other Glycoside Hydrolases in Clan GH-A† (PMID:12484750)

Catalytic residues:
- Glu152 (Glu136 in PDB 1fhl chain A, CATH 3.20.20.80): activator, increase nucleophilicity, proton acceptor, proton donor
- Glu262 (Glu246 in PDB 1fhl chain A, CATH 3.20.20.80): covalently attached, hydrogen bond acceptor, nucleofuge, nucleophile
- Arg61 (Arg45 in PDB 1fhl chain A, CATH 3.20.20.80): electrostatic stabiliser, hydrogen bond donor, increase nucleophilicity, modifies pKa
